alternapyrone biosynthetic gene cluster (FunBGCs FBGC00296)

Organism: Alternaria solani 584
Core enzymes: HR-PKS

Genes, in cluster order
- alt1 (BAD83680.1): cytochrome P450 monooxygenase Alt1
- alt2 (BAD83681.1): cytochrome P450 monooxygenase Alt2
- alt3 (BAD83682.1): cytochrome P450 monooxygenase Alt3
- alt4 (BAD83683.1): FAD-linked oxidoreductase Alt4
- alt5 (BAD83684.1): polyketide synthase Alt5

References: PMID 16356847, doi:10.1016/j.chembiol.2005.09.015